Reaction: L-alpha-Methyl-gamma-glutamyl-L-alpha-aminobutyrate + L-methionine = L-alpha-Methyl-gamma-glutamylmethionine + (2S)-2-aminobutanoate
Not balanced or not checked.

The same reaction in each source database:
- SABIO-RK: L-Methionine + L-alpha-Methyl-gamma-glutamyl-L-alpha-aminobutyrate = L-alpha-Aminobutyrate + L-alpha-Methyl-gamma-glutamylmethionine

Names: gamma-glutamyltransferase
EC numbers: 2.3.2.2 (gamma-glutamyltransferase)
Source identifiers: SABIO-RK 7060
MetaNetX MNXR133158
